# 5-dehydro-6-demethoxyfumagillol dioxygenase
EC 1.14.11.82
Class: Oxidoreductases > Acting on paired donors, with incorporation or reduction of molecular oxygen > With 2-oxoglutarate as one donor, and incorporation of one atom of oxygen into each donor
Systematic name: 5-dehydro-6-demethoxyfumagillol,2-oxoglutarate:oxygen oxidoreductase (6-hydroxylating)
Also called: fmaF (gene name); Fma-C6H

[Reaction]
* 5-dehydro-6-demethoxyfumagillol + 2-oxoglutarate + O2 = 5-dehydro-6-demethoxy-6-hydroxyfumagillol + succinate + CO2

[Reactions in KEGG]
* 5-Dehydro-6-demethoxyfumagillol + 2-Oxoglutarate + Oxygen <=> 5-Dehydro-6-demethoxy-6-hydroxyfumagillol + Succinate + CO2 (R13122)

[Substrates]
* 5-dehydro-6-demethoxyfumagillol; 2-oxoglutarate; O2

[Products]
* 5-dehydro-6-demethoxy-6-hydroxyfumagillol; succinate; CO2

[Pathways]
* Biosynthesis of various antibiotics (map00998)
* Metabolic pathways (map01100)
* Biosynthesis of secondary metabolites (map01110)

[Comment]
* Requires iron(II). The enzyme, characterized from the mold Aspergillus fumigatus, participates in the biosynthesis of the meroterpenoid fumagillin.

[Orthologs]
* 5-dehydro-6-demethoxyfumagillol dioxygenase (AF480, K22570)

[History]
* EC 1.14.11.82 created 2022

[References]
* Lin HC et al. Generation of complexity in fungal terpene biosynthesis: discovery of a multifunctional cytochrome P450 in the fumagillin pathway. J Am Chem Soc 136:4426-36 (2014) PMID:24568283
